MNXR201428: (2R)-2-hydroxy-4-(methylsulfanyl)butanoate:NAD+ 2-oxidoreductase

Reaction: NADH (MNXM10) + H(+) (MNXM1) + 4-methylsulfanyl-2-oxobutanoate (MNXM276) = (2R)-2-hydroxy-4-(methylsulfanyl)butanoate (MNXM1364571) + NAD(+) (MNXM8)
Mass and charge balanced.
EC numbers: 1.1.1.428 (4-methylthio 2-oxobutanoate reductase (NADH))

The same reaction in each source database:
- KEGG R12964 ((2R)-2-hydroxy-4-(methylsulfanyl)butanoate:NAD+ 2-oxidoreductase): (2R)-2-Hydroxy-4-(methylsulfanyl)butanoate + NAD+ <=> 4-Methylthio-2-oxobutanoic acid + NADH + H+
- MetaCyc RXN-22708: (2R)-2-hydroxy-4-(methylsulfanyl)butanoate + NAD+ <= 4-(methylsulfanyl)-2-oxobutanoate + NADH + H+
- Rhea 70327: (2R)-2-hydroxy-4-(methylsulfanyl)butanoate + NAD(+) = 4-methylsulfanyl-2-oxobutanoate + NADH + H(+)
